Caption: Schematic depiction of pathophysiologic processes in specific proteinuric kidney diseases. Dysregulated slit diaphragm and altered actin dynamics depicted in specific disease states that cause podocyte foot process effacement (FPE) and podocyte loss. The commonalities of pathophysiology in different diseases are grouped into blue (dysregulated pathways related to SD proteins) or red (cytoskeletal dysregulation via TRPC or Rho-GTPase) dashed square. (A) Diabetic Nephropathy. Under hyperglycemia, nephrin endocytosis can be induced by the interaction of β-arrestin2 with PKC-α (, ). Increased AngII (, ) and Claudin-1 (, ) in diabetes were both shown to reduce expression of nephrin and podocin. On the contrary, increased TRPC6 expression mediated by AngII was seen in streptozotocin-induced diabetic rats causing podocytopenia and proteinuria (, ). Hyperglycemia also leads to podocyte apoptosis from production of reactive oxygen species (ROS) through NAPDH oxidase (NOX) (), so as does insulin resistance due to reduced AKT pro-survival signaling (). (B) Minimal Change Disease. Mutations of nephrin (NPHS1) and podocin (NPHS2) have been reported in MCD and tended to have higher rates of steroid-resistance (, , ), as well as recessive mutations of KANK (kidney ankyrin repeating-containing protein) KANK1 and KANK2 identified in a cohort of Arab and European origins (). Cofilin-1, actin-binding protein necessary for maintaining podocyte architecture (), is inactivated by phosphorylation seen in human MCD, leading to its redistribution to nucleus in the disease states (). A novel molecule c-mip noted to be upregulated in human MN/MCD was shown to impair podocyte actin reorganization by inhibiting interaction between Fyn/N-WASP and nephrin/Nck. Podocyte overexpressed with c-mip could result in downregulation of nephrin and synaptopodin (, , ). (C) Focal Segmental Glomerulosclerosis (FSGS). Multiple gene mutations have been identified in patients with FSGS through genetic studies. Most of them encode various critical podocyte structures or signaling pathways, such as SD complex (NPHS1, NPHS2, CD2AP), SD-related Ca2+signaling (TRPC6, PLCE1), actin cytoskeleton/endocytosis (ACTN4, INF2, FAT1, MYO1E), and small-GTPases (AHRGP24, ARGHDIA, ARHGEF17) (–). A novel mechanism of increased podocin endocytosis via sorting nexin 9 (SNX9), which is seen in human IgA nephropathy, membranous nephropathy and FSGS was also described (). Blocking the imbalanced TRPC5/6 signaling and increased circulating permeability factors (suPAR/CLC-1) are possible new therapeutic approaches in FSGS. (D) Membranous Nephropathy. Besides the well-known antibody-mediated primary MN (anti-PLA2R/THSd7A), reduced nephrin phosphorylation () and increased podocin endocytosis () have been described in human MN. Disorganization of actin cytoskeleton from a different cytoskeletal pathway Cas-FAK-Crk1/2 activation (not the typical nephrin-Nck pathway) was also seen in human MCD and MN (). Mutation (red thunder ) of proteins, inhibiting (red cross) or activating (yellow star) different signal pathways leads to reduced level of phosphorylation, increased intracellular calcium and endocytic process. AngII, Angiotensin II; c-ABL, Abelson murine leukemia viral oncogene homolog 1; RhoA, ras homolog gene family, member A; NOX, NAPDH oxidase; ROS, reactive oxygen species; Cdc42, cell division control protein 42 homolog; Rac1, ras-related C3 botulinum toxin substrate 1; Lmx1b, LIM homeobox transcription factor 1-beta; SNX-9, sorting nexin 9; suPAR, soluble urokinase plasminogen activator receptor; CLC-1, cardiotropin-like cytokine-1; FAK, focal adhesion kinase; PLA2R, phospholipase A2 receptor; THSD7A, thrombospondin Type 1 domain containing 7A; c-mip, c-maf-inducing protein; KANK, kidney ankyrin repeating-containing protein.
Paper: Proteinuric Kidney Diseases: A Podocyte's Slit Diaphragm and Cytoskeleton Approach. Samuel Mon-Wei Yu, et al. Front Med (Lausanne). 2018;5:221. PMC6141722, F2
Pathway figure: Schematic depiction of pathophysiologic processes in specific proteinuric kidney diseases
